Cholesterol, LDL
Cyprinus carpio, Comparative Toxicogenomics Database, MeSH D008078

Effects on cell and tissue processes:
- [bisphenol A affects cholesterol metabolic process] which results in increased abundance of Cholesterol, LDL, in Serum (PMID 33493725)
